MNXR135910: 3-cis-2-trans-enoyl-CoA isomerase

Reaction: (2E)-octadecenoyl-CoA (MNXM1104783) = (9Z)-octadecenoyl-CoA (MNXM1364155)
Mass and charge balanced.
Compounds:
- (2E)-octadecenoyl-CoA (MNXM1104783; chebi:71412), C39H64N7O17P3S, charge -4, SMILES CCCCCCCCCCCCCCC/C=C/C(=O)SCCNC(=O)CCNC(=O)[C@H](O)C(C)(C)COP(=O)([O-])OP(=O)([O-])OC[C@H]1O[C@@H](N2C=NC3=C2N=CN=C3N)[C@H](O)[C@@H]1OP(=O)([O-])[O-]
- (9Z)-octadecenoyl-CoA (MNXM1364155; chebi:57387), C39H64N7O17P3S, charge -4, SMILES CCCCCCCC/C=C\CCCCCCCC(=O)SCCNC(=O)CCNC(=O)[C@H](O)C(C)(C)COP(=O)([O-])OP(=O)([O-])OC[C@H]1O[C@@H](N2C=NC3=C2N=CN=C3N)[C@H](O)[C@@H]1OP(=O)([O-])[O-]
EC numbers: 5.3.3.8 (Delta(3)-Delta(2)-enoyl-CoA isomerase)

The same reaction in each source database:
- BiGG CTECOAI8 (3-cis-2-trans-enoyl-CoA isomerase): Trans-Octadec-2-enoyl-CoA = Octadecenoyl-CoA (n-C18:1CoA)
- ModelSEED rxn09038 (Octadecenoyl-coa cis-trans isomerization; ODECOAI): Octadecenoyl-CoA = H+ + (2E)-Octadecenoyl-CoA
